Organism: Homo sapiens

Ligands in cell-cell communication lists:
FRZB (Secreted frizzled-related protein 3): listed by Cellinker (via LIANA)
SFRP2 (Secreted frizzled-related protein 2): listed by Cellinker (via LIANA)
SFRP5 (Secreted frizzled-related protein 5): listed by Cellinker (via LIANA)

Receptor: MYOC
Protein name: Myocilin